Colorectal
Organism: Homo sapiens
Source: UniProt tissue, tissue

Members (8):
ADGRE5, ANLN, BAGE, CD164, DDIAS, PRDM5, TMPRSS4, TRMT9B